Biosynthesis of Largimycin A1, Largimycin A2, Largimycin A3 in Streptomyces argillaceus

Organism: Streptomyces argillaceus (NCBI taxon 41951)
Biosynthetic class: NRPS, Type I; PKS, Type I
Locus: LR131959.1, positions 1-69807. Evidence linking the locus to the compound: Knock-out studies
Annotation: completeness complete, quality questionable.

Largimycin biosynthesis gene cluster

Compounds
- Largimycin A1: C33H40N4O14S3, 812.1703 Da; class Cyclic polyketide; SMILES CC(=O)N[C@H](CSC[C@@H](O)/C1=N/OC(=O)C[C@@]2([C@@]3(C(=O)O)CO3)CC[C@@](C)(SC[C@@H](NC(C)=O)C(=O)O)[C@H](CC(=O)/C=C/C=C\C3=COC1=N3)S2)C(=O)O; structure evidence: NMR [doi:10.1021/acschembio.0c00160]; database ids npatlas:NPA032048
- Largimycin A2: C28H31N3O11S2, 649.1400 Da; class Cyclic polyketide; SMILES CC(=O)N[C@H](CS[C@H]1CC(=O)/C=C/C=C\C2=COC(=N2)/C([C@H]2CO2)=N\OC(=O)C[C@@]2([C@@]3(C(=O)O)CO3)CC[C@]1(C)S2)C(=O)O; structure evidence: NMR [doi:10.1021/acschembio.0c00160]; database ids npatlas:NPA032049
- Largimycin A3: C23H23ClN2O8S, 522.0864 Da; class Cyclic polyketide; moieties NOTE: tentative structure assigned based on MS only; SMILES C[C@@]12/C=C/C(=O)/C=C/C=C\C3=COC(=N3)/C([C@H](O)CCl)=N\OC(=O)C[C@@]([C@@]3(C(=O)O)CO3)(CC1)S2; structure evidence: Mass spectrometry [doi:10.1021/acschembio.0c00160]; database ids npatlas:NPA032050

Assembly line
Module 1 on ctg3_15 (NRPS type1): adenylation selecting threonine [Structure-based inference]
Module 2 on ctg3_18 (NRPS type1): condensation (Heterocyclization) - adenylation selecting serine [Structure-based inference] - oxidase
Module 3 on ctg3_18 (PKS trans at): ketosynthase - ketoreductase - ACP
Module 3A on ctg3_18 (PKS trans at): ketosynthase - ACP. skipped
Module 4A on ctg3_18 (PKS trans at): ketosynthase
Module 4B on ctg3_19 (PKS trans at starter): dehydratase - ketoreductase - ACP
Module 5 on ctg3_19 (PKS trans at): ketosynthase - Enoyl-CoA dehydratase - Enoyl-CoA dehydratase - ACP
Module 6 on ctg3_19 (PKS trans at): ketosynthase - dehydratase - ketoreductase - methyltransferase - ACP
Module 7 on ctg3_19 (PKS trans at): ketosynthase - ketoreductase - ACP
Module 8 on ctg3_19 (PKS trans at): ketosynthase - thioesterase - ACP - ACP

Genes, in cluster order
- ctg3_1. predicted role: transport
- ctg3_2. predicted role: regulatory
- ctg3_3
- ctg3_4. predicted role: biosynthetic, additional; domains p450
- ctg3_5. predicted role: regulatory
- ctg3_6. predicted role: biosynthetic, additional; domain order ACPS
- ctg3_7. predicted role: biosynthetic, additional; domains p450
- ctg3_8. predicted role: regulatory
- ctg3_9. predicted role: transport
- ctg3_10
- ctg3_11. predicted role: biosynthetic, additional
- ctg3_12. predicted role: biosynthetic, additional; domain order ECH
- ctg3_13. predicted role: biosynthetic; domain order PKS_AT
- ctg3_14
- ctg3_15. predicted role: biosynthetic; domain order AMP-binding - PCP
- ctg3_16. predicted role: biosynthetic, additional; domains PhyH
- ctg3_17. predicted role: biosynthetic, additional; domains PF00561
- ctg3_18. predicted role: biosynthetic; domain order Heterocyclization - Heterocyclization - AMP-binding - PKS_PP - PKS_KS(Trans-AT-KS) - PKS_DHt - PKS_PP - PKS_KS(Trans-AT-KS) - Trans-AT_docking - PKS_KR - PP-binding - PKS_KS(Trans-AT-KS)
- ctg3_19. predicted role: biosynthetic; domain order PKS_DH2 - ACP - PKS_KR - PKS_KS(Trans-AT-KS) - PKS_DHt - ECH - ACP_beta - PKS_KS(Trans-AT-KS) - PKS_DHt - PKS_DH2 - PKS_KR - cMT - PKS_PP - PKS_KS(Trans-AT-KS) - Trans-AT_docking - PKS_KR - ACP - PKS_KS(Trans-AT-KS) - ACP_beta - ACP - LPG_synthase_C - Beta_elim_lyase - Thioesterase
- ctg3_20
- ctg3_21. predicted role: biosynthetic, additional; domain order PKS_PP
- ctg3_22. predicted role: biosynthetic, additional
- ctg3_23. predicted role: biosynthetic, additional; domain order PP-binding
- ctg3_24. predicted role: biosynthetic, additional; domain order PKS_KS(Iterative-KS)
- ctg3_25. predicted role: biosynthetic, additional; domain order Thioesterase
- ctg3_26. predicted role: biosynthetic, additional; domains PIG-L
- ctg3_27
- ctg3_28. predicted role: biosynthetic, additional; domain order AMP-binding
- ctg3_29
- ctg3_30. predicted role: regulatory
- ctg3_31. predicted role: biosynthetic, additional
- ctg3_32
- ctg3_33
- ctg3_34. predicted role: biosynthetic, additional; domain order AMP-binding
- ctg3_35. predicted role: biosynthetic, additional; domains p450

References: PMID 32310633, doi:10.1021/acschembio.0c00160